Ortholog: D-xylose reductase
KEGG ortholog K17743
Symbol: XYL1, XYRA
EC: 1.1.1.307, 1.1.1.430, 1.1.1.431

## Reactions catalysed
- Xylitol + NADP+ <=> D-Xylose + NADPH + H+ (R01431)
- Xylitol + NAD+ <=> D-Xylose + NADH + H+ (R09477)

## Pathways
- Pentose and glucuronate interconversions (map00040)
- Metabolic pathways (map01100)

## Functional classification
- Enzymes > 1. Oxidoreductases > 1.1  Acting on the CH-OH group of donors > 1.1.1  With NAD+ or NADP+ as acceptor > 1.1.1.307  D-xylose reductase [NAD(P)H]
- Enzymes > 1. Oxidoreductases > 1.1  Acting on the CH-OH group of donors > 1.1.1  With NAD+ or NADP+ as acceptor > 1.1.1.430  D-xylose reductase (NADH)
- Enzymes > 1. Oxidoreductases > 1.1  Acting on the CH-OH group of donors > 1.1.1  With NAD+ or NADP+ as acceptor > 1.1.1.431  D-xylose reductase (NADPH)

## Genes in model organisms
- Saccharomyces cerevisiae (budding yeast): GRE3

## Cross-references
- COG: COG0656

## References
- Verduyn C et al. Properties of the NAD(P)H-dependent xylose reductase from the xylose-fermenting yeast Pichia stipitis. Biochem J 226:669-77 (1985) PMID:3921014 [1.1.1.307]
- Lee JK et al. Cloning and characterization of the xyl1 gene, encoding an NADH-preferring xylose reductase from Candida parapsilosis, and its functional expression in Candida tropicalis. Appl Environ Microbiol 69:6179-88 (2003) PMID:14532079 [1.1.1.430]
- Jeong EY et al. Mutational study of the role of tyrosine-49 in the Saccharomyces cerevisiae xylose reductase. Yeast 18:1081-9 (2001) PMID:11481678 [1.1.1.431]
